Organism: Homo sapiens

Receptors in cell-cell communication lists:
- CHRM1 (Muscarinic acetylcholine receptor M1): listed by CellChatDB v2; Ach signalling; non-protein signaling; PMID 33674322, 25176177
- CHRM2 (Muscarinic acetylcholine receptor M2): listed by CellChatDB v2; Ach signalling; non-protein signaling; PMID 33674322, 25176177
- CHRM3 (Muscarinic acetylcholine receptor M3): listed by CellChatDB v2; Ach signalling; non-protein signaling; PMID 33674322, 25176177
- CHRM4 (Muscarinic acetylcholine receptor M4): listed by CellChatDB v2; Ach signalling; non-protein signaling; PMID 33674322, 25176177
- CHRM5 (Muscarinic acetylcholine receptor M5): listed by CellChatDB v2; Ach signalling; non-protein signaling; PMID 33674322, 25176177
- CHRNA1+CHRNB1+CHRND+CHRNE: listed by CellChatDB v2; Ach signalling; non-protein signaling; PMID 33674322, 25176177
- CHRNA1+CHRNB1+CHRND+CHRNG: listed by CellChatDB v2; Ach signalling; non-protein signaling; PMID 33674322, 25176177
- CHRNA3+CHRNB4: listed by CellChatDB v2; Ach signalling; non-protein signaling; PMID 33674322, 25176177
- CHRNA4+CHRNB2: listed by CellChatDB v2; Ach signalling; non-protein signaling; PMID 33674322, 25176177
- CHRNA7 (Neuronal acetylcholine receptor subunit alpha-7): listed by CellChatDB v2; Ach signalling; non-protein signaling; PMID 33674322, 25176177

Ligand: SLC10A4+SLC10A4+CHAT